vimseltinib
Type: synthetic organic, approved drug

Targets:
colony stimulating factor 1 receptor [CSF1R] (inhibitor, inhibition; pIC50 8.4; human; PMID 35961460)
colony stimulating factor 1 receptor [CSF1R] (inhibitor, inhibition; pIC50 8.0; human)
KIT proto-oncogene, receptor tyrosine kinase [KIT] (inhibitor, inhibition; pIC50 6.0-7.0; human)
platelet derived growth factor receptor alpha [PDGFRA] (inhibitor, inhibition; pIC50 6.0; human)